Reaction catalysed:
- D-maltose = alpha,alpha-trehalose
Rhea reactions: D-maltose = alpha,alpha-trehalose (RHEA:15145)
Pathways recorded on its proteins:
- Glycan biosynthesis; glycogen biosynthesis (3)
- Capsule biogenesis; capsule polysaccharide biosynthesis (2)

Swiss-Prot proteins (5 in 5 organisms):
- Mycobacterium tuberculosis (strain ATCC 25618 / H37Rv): treS (P9WQ19)
- Mycobacterium tuberculosis (strain CDC 1551 / Oshkosh): treS (P9WQ18)
- Mycolicibacterium smegmatis (strain ATCC 700084 / mc(2)155) (Mycobacterium smegmatis): treS (A0R6E0)
- Pimelobacter sp. (strain R48): treS (P72235)
- Thermus thermophilus: treS (O06458)

This is EC 5.4.99.16, maltose alpha-D-glucosyltransferase.
Other names: maltose glucosylmutase; trehalose synthase
Class: Isomerases (EC 5.-.-.-) > Intramolecular transferases (EC 5.4.-.-) > Transferring other groups (EC 5.4.99.-)
